Organism: Homo sapiens

Complexes listed under this subunit:
- CSTF complex: [this subunit] x2, CSTF1 x2, CSTF3 x2 [CORUM, Compleat, ComplexPortal, SIGNOR, SPIKE; PMID 35177536, 14755292, 29186539, 10669729; PDB:6b3x]

Subunit: CSTF2